Reaction catalysed:
- L-aspartate + ATP = 4-phospho-L-aspartate + ADP
Rhea reactions: L-aspartate + ATP = 4-phospho-L-aspartate + ADP (RHEA:23776)
Cofactors recorded on its proteins: a metal cation (12)
Pathways recorded on its proteins:
- Amino-acid biosynthesis; L-methionine biosynthesis via de novo pathway; L-homoserine from L-aspartate (61)
- Amino-acid biosynthesis; L-threonine biosynthesis; L-threonine from L-aspartate (61)
- Amino-acid biosynthesis; L-lysine biosynthesis via DAP pathway; (S)-tetrahydrodipicolinate from L-aspartate (46)
- Mycotoxin biosynthesis (3)
- Amine and polyamine biosynthesis; ectoine biosynthesis (1)

Swiss-Prot proteins (54 in 44 organisms):
- Aquifex aeolicus (strain VF5): lysC (O67221)
- Arabidopsis thaliana (Mouse-ear cress): AK1 (Q9LYU8), AK2 (O23653), AK3 (Q9S702), AKHSDH1 (Q9SA18), AKHSDH2 (O81852)
- Bacillus sp. (strain MGA3): lysC (Q59229)
- Bacillus subtilis (strain 168): dapG (Q04795), lysC (P08495), yclM (P94417)
- Buchnera aphidicola subsp. Acyrthosiphon pisum (strain APS) (Acyrthosiphon pisum symbiotic bacterium): thrA (P57290)
- Buchnera aphidicola subsp. Baizongia pistaciae (strain Bp): thrA (Q89AR4)
- Buchnera aphidicola subsp. Schizaphis graminum (strain Sg): thrA (Q8K9U9)
- Candida albicans (strain SC5314 / ATCC MYA-2876) (Yeast): HOM3 (A0A1D8PMB8)
- Chlamydia muridarum (strain MoPn / Nigg): lysC (Q9PK32)
- Chlamydia pneumoniae (Chlamydophila pneumoniae): lysC (Q9Z6L0)
- Chlamydia trachomatis serovar D (strain ATCC VR-885 / DSM 19411 / UW-3/Cx): lysC (O84367)
- Corynebacterium efficiens (strain DSM 44549 / YS-314 / AJ 12310 / JCM 11189 / NBRC 100395): lysC (Q8RQN1)
- Corynebacterium flavescens: lysC (P41398)
- Corynebacterium glutamicum (strain ATCC 13032 / DSM 20300 / JCM 1318 / BCRC 11384 / CCUG 27702 / LMG 3730 / NBRC 12168 / NCIMB 10025 / NRRL B-2784 / 534): lysC (P26512)
- Cryptococcus neoformans (strain H99 / ATCC 208821 / CBS 10515 / FGSC 9487) (Cryptococcus neoformans var. grubii serotype A): HOM3 (J9VS37)
- Daucus carota (Wild carrot): P37142
- Escherichia coli (strain K12): thrA (P00561), metL (P00562), lysC (P08660)
- Fusarium oxysporum f. sp. lycopersici (strain 4287 / CBS 123668 / FGSC 9935 / NRRL 34936) (Fusarium vascular wilt of tomato): FUB3 (A0A0D2YG09)
- Geobacillus stearothermophilus (Bacillus stearothermophilus): lysC (P53553)
- Gibberella fujikuroi (strain CBS 195.34 / IMI 58289 / NRRL A-6831) (Bakanae and foot rot disease fungus) (Fusarium fujikuroi): FUB3 (S0DVT6)
- Gibberella moniliformis (strain M3125 / FGSC 7600) (Maize ear and stalk rot fungus) (Fusarium verticillioides): FUB3 (W7MS01)
- Haemophilus influenzae (strain ATCC 51907 / DSM 11121 / KW20 / Rd): thrA (P44505)
- Helicobacter pylori (strain ATCC 700392 / 26695) (Campylobacter pylori): lysC (O25827)
- Helicobacter pylori (strain J99 / ATCC 700824) (Campylobacter pylori J99): lysC (Q9ZJZ7)
- Methanocaldococcus jannaschii (strain ATCC 43067 / DSM 2661 / JAL-1 / JCM 10045 / NBRC 100440) (Methanococcus jannaschii): MJ0571 (Q57991)
- Mycobacterium bovis (strain ATCC BAA-935 / AF2122/97): ask (P0A4Z9)
- Mycobacterium tuberculosis (strain ATCC 25618 / H37Rv): ask (P9WPX3)
- Mycobacterium tuberculosis (strain CDC 1551 / Oshkosh): ask (P9WPX2)
- Mycolicibacterium smegmatis (Mycobacterium smegmatis): ask (P41403)
- Pseudomonas aeruginosa (strain ATCC 15692 / DSM 22644 / CIP 104116 / JCM 14847 / LMG 12228 / 1C / PRS 101 / PAO1): lysC (O69077)
- Pseudomonas fluorescens (strain SBW25): PFLU_4747 (C3JXY0)
- Pseudomonas putida (strain ATCC 47054 / DSM 6125 / CFBP 8728 / NCIMB 11950 / KT2440): PP_4473 (Q88EI9)
- Rickettsia bellii (strain RML369-C): lysC (Q1RGM9)
- Rickettsia conorii (strain ATCC VR-613 / Malish 7): lysC (Q92GF9)
- Rickettsia felis (strain ATCC VR-1525 / URRWXCal2) (Rickettsia azadi): lysC (Q4UK84)
- Rickettsia prowazekii (strain Madrid E): lysC (Q9ZCI7)
- Rickettsia typhi (strain ATCC VR-144 / Wilmington): lysC (Q68VZ7)
- Saccharomyces cerevisiae (strain ATCC 204508 / S288c) (Baker's yeast): HOM3 (P10869)
- Schizosaccharomyces pombe (strain 972 / ATCC 24843) (Fission yeast): hom3 (O60163)
- Serratia marcescens: thrA (P27725)
- Stutzerimonas stutzeri (strain A1501) (Pseudomonas stutzeri): ask (A4VFY3), lysC (A4VJB4)
- Thermus thermophilus: ask (P61489)
- Thermus thermophilus (strain ATCC BAA-163 / DSM 7039 / HB27): ask (P61488)
- Zea mays (Maize): AKHSDH1 (P49079), AKHSDH2 (P49080)

This is EC 2.7.2.4, aspartate kinase.
Other names: aspartokinase
Class: Transferases (EC 2.-.-.-) > Transferring phosphorus-containing groups (EC 2.7.-.-) > Phosphotransferases with a carboxy group as acceptor (EC 2.7.2.-)
Comments:
- The enzyme from Escherichia coli is a multifunctional protein, which also catalyzes the reaction of EC 1.1.1.3.
- This is also the case for two of the four isoenzymes in Arabidopsis thaliana.
- The equilibrium constant strongly favors the reaction from right to left, i.e. the non-physiological direction of reaction.
